Ligand: Plau
Organism: Mus musculus
Protein name: Urokinase-type plasminogen activator

Receptors in cell-cell communication lists:
Plaur (Urokinase plasminogen activator surface receptor): listed by Baccin 2020, Cain 2020, CellChatDB v2, CellTalkDB, ConnectomeDB2025, LIANA mouse consensus, NicheNet v1, OmniPath ligrecextra, Skelly 2018; PLAU signalling; secreted signaling; inferred from the human pair; stimulation; secreted ligand; curators' verdict: correct; PMID 9402652, 11501527, 16456079, 3023326, 16189514, 3031025, 16879932, 18376415, 19017363, 33961781, 22285761, 24457100, 16979660, 24465541
Igf2r (Cation-independent mannose-6-phosphate receptor): listed by Baccin 2020, Cain 2020, CellTalkDB, LIANA mouse consensus, NicheNet v1, OmniPath ligrecextra, Skelly 2018; predicted; secreted ligand; curators' verdict: incorrect; PMID 9566979
Lrp1 (Prolow-density lipoprotein receptor-related protein 1): listed by Baccin 2020, Cain 2020, CellTalkDB, ConnectomeDB2025, LIANA mouse consensus, NicheNet v1, Skelly 2018; secreted ligand; curators' verdict: incorrect; PMID 11560943, 10896774, 8490961
Lrp2 (Low-density lipoprotein receptor-related protein 2): listed by Baccin 2020, Cain 2020, CellTalkDB, ConnectomeDB2025, LIANA mouse consensus, NicheNet v1, Skelly 2018; inferred from the human pair; predicted; secreted ligand; curators' verdict: not expressed; PMID 8307187, 7673355, 8344937
St14 (Suppressor of tumorigenicity 14 protein homolog): listed by Baccin 2020, Cain 2020, LIANA mouse consensus, OmniPath ligrecextra, Skelly 2018; secreted ligand; curators' verdict: correct; PMID 10962009
Vldlr (Very low-density lipoprotein receptor): listed by Cain 2020, ConnectomeDB2025, LIANA mouse consensus, OmniPath ligrecextra, Skelly 2018; inferred from the human pair; PMID 7592875, 9405275
Itga3 (Integrin alpha-3): listed by Cain 2020, LIANA mouse consensus, OmniPath ligrecextra, Skelly 2018; PMID 32196115
Itga5 (Integrin alpha-5): listed by Cain 2020, LIANA mouse consensus, OmniPath ligrecextra, Skelly 2018; PMID 32196115
Itgam (Integrin alpha-M): listed by Cain 2020, ConnectomeDB2025, LIANA mouse consensus, Skelly 2018; PMID 21969013
Itgb1 (Integrin beta-1): listed by Cain 2020, LIANA mouse consensus, OmniPath ligrecextra, Skelly 2018; PMID 32196115
Mrc2 (C-type mannose receptor 2): listed by Cain 2020, CellTalkDB, OmniPath ligrecextra, Skelly 2018; PMID 11413046
Itgav (Integrin alpha-V): listed by Cain 2020, OmniPath ligrecextra, Skelly 2018; PMID 32196115
Itgb2 (Integrin beta-2): listed by Cain 2020, CellTalkDB, Skelly 2018; PMID 21969013
Itgb5 (Integrin beta-5): listed by Cain 2020, LIANA mouse consensus, Skelly 2018
A0A0R4J0I9: listed by OmniPath ligrecextra; stimulation; PMID 11560943, 10896774
A0A338P795: listed by OmniPath ligrecextra; PMID 32196115
Cd44 (CD44 antigen): listed by NicheNet v1; predicted
D3YYP8: listed by OmniPath ligrecextra; PMID 32196115
E9Q604: listed by OmniPath ligrecextra; PMID 21969013
Q3U1U4: listed by OmniPath ligrecextra; PMID 21969013